Organism: Limosilactobacillus reuteri (strain DSM 20016) (Lactobacillus reuteri)

Member: Galactokinase, gene galK (Lreu_1777), UniProt A5VME2, EC 2.7.1.6
  alpha-D-galactose + ATP = alpha-D-galactose 1-phosphate + ADP + H(+) [RHEA:13553]
  Location: Cytoplasm
  Function: Catalyzes the transfer of the gamma-phosphate of ATP to D-galactose to form alpha-D-galactose-1-phosphate (Gal-1-P).
  Evidence for the pathway: by sequence model

Pathway: galactose metabolism (carbohydrate metabolism) in Limosilactobacillus reuteri (strain DSM 20016) (Lactobacillus reuteri).
